2-amino-5-formylamino-6-(5-phospho-D-ribosylamino)pyrimidin-4(3H)-one amidohydrolase
KEGG reaction R09374

## Equation
2-Amino-5-formylamino-6-(5-phospho-D-ribosylamino)pyrimidin-4(3H)-one + H2O <=> 2,5-Diamino-6-(5-phospho-D-ribosylamino)pyrimidin-4(3H)-one + Formate

## Compounds
* H2O (C00001, H2O)
* Formate (C00058, CH2O2)
* 2,5-Diamino-6-(5-phospho-D-ribosylamino)pyrimidin-4(3H)-one (C01304, C9H16N5O8P)
* 2-Amino-5-formylamino-6-(5-phospho-D-ribosylamino)pyrimidin-4(3H)-one (C15563, C10H16N5O9P)

## Substrate-product pairs
* 2,5-Diamino-6-(5-phospho-D-ribosylamino)pyrimidin-4(3H)-one / 2-Amino-5-formylamino-6-(5-phospho-D-ribosylamino)pyrimidin-4(3H)-one (RC00263)
* Formate / 2-Amino-5-formylamino-6-(5-phospho-D-ribosylamino)pyrimidin-4(3H)-one (RC00323)

## Pathways
* Riboflavin metabolism (map00740)
* Metabolic pathways (map01100)

## Enzymes
* 2-amino-5-formylamino-6-ribosylaminopyrimidin-4(3H)-one 5'-monophosphate deformylase (EC 3.5.1.102)

## Orthologs
* 2-amino-5-formylamino-6-ribosylaminopyrimidin-4(3H)-one 5'-monophosphate deformylase (arfB, K14653)
